MNXR173715: 6-hydroxy-3-succinoylpyridine hydrolase

Reaction: succinate semialdehyde + 2,5-dihydroxypyridine = 4-(6-hydroxypyridin-3-yl)-4-oxobutanoate + H2O
Mass and charge balanced.
Compounds:
- succinate semialdehyde (MNXM172; chebi:57706), C4H5O3, charge -1, SMILES O=CCCC(=O)[O-]
- 2,5-dihydroxypyridine (MNXM888; chebi:16364), C5H5NO2, charge 0, SMILES OC1=CC=C(O)N=C1
- 4-(6-hydroxypyridin-3-yl)-4-oxobutanoate (MNXM8191; chebi:66893), C9H8NO4, charge -1, SMILES O=C([O-])CCC(=O)C1=CN=C(O)C=C1
- H2O (WATER; mnx:WATER), H2O, charge 0, SMILES [H]O[H]
EC numbers: 3.7.1.-

The same reaction in each source database:
- ModelSEED rxn16314 (6-hydroxy-3-succinoylpyridine hydrolase; R09472): H2O + 6-Hydroxy-3-succinoylpyridine = 4-Oxobutanoate + 2,5-Dihydroxypyridine
